Pathway figure: Cholesterol metabolism pathway
Paper: Genetic Variants Affect Distinct Metabolic Pathways in Pediatric Multisystem Inflammatory Syndrome and Severe COVID‐19. Alysson Henrique Urbanski, et al. J Med Virol. 2025 Aug 16;97(8). PMC12357531, F7
Automatic matches of the figure's words to Homo sapiens gene names (unchecked): ABCA1, APOA1, APOC1, LCAT, APOC2, LIPC, APOH, LRP1, LRP2, SOAT2, SOAT1, LIPG, NCEH1, LPL, TG, LDLR, PLTP, CETP, APOB, SCARB1, PCSK9, LDLRAP1, SORT1, LIPA, NPC1, VAPA, CYP27A1, VDAC3, VDAC1, VDAC2, NPC2, TSPO, CIDEB, CYP7A1, ABCG8, ABCB11, LPA, APOC3, APOA4

Caption: Cholesterol metabolism pathway. Adapted from the KEGG Cholesterol Metabolism pathway, this diagram highlights genes within the Cholesterol Metabolism supercategory identified by over‐representation analysis (ORA). Genes harboring variants in sCOVID‐19 are shown in purple, while those in MIS‐C appear in green. The pathway illustrates the interplay of lipoproteins – HDL, LDL, VLDL, and chylomicrons – in cholesterol transport, uptake, and metabolism, emphasizing processes that may be disrupted by potentially pathogenic genetic variants
